Target: RPL10
Organism: Homo sapiens
Identifier: P27635
Protein name: Large ribosomal subunit protein uL16

Regulation collected from pathway and interaction resources:
- RPL10 (Large ribosomal subunit protein uL16) acts on RPL10 [HINT, PhosphoSite, phosphoELM; PMID 18258260, 12138090, 9016777]
- MAP3K1 (Mitogen-activated protein kinase kinase kinase 1) acts on RPL10 [PhosphoPoint, SPIKE; PMID 14743216, 17145710]
- MAP3K14 (Mitogen-activated protein kinase kinase kinase 14) acts on RPL10 [PhosphoPoint, SPIKE; PMID 14743216, 17145710]
- PRKCA (Protein kinase C alpha type) acts on RPL10 [HPRD, PhosphoPoint, PhosphoSite, SIGNOR; PMID 12138090, 9016777]
- YES1 (Tyrosine-protein kinase Yes) acts on RPL10 [DOMINO, HINT, HPRD, Lit-BM-17, PhosphoPoint; PMID 12138090, 16741966]
- Signalling regulators without a cited paper, each activates RPL10: EIF5B, EIF6 [Wang]
- MYC (Myc proto-oncogene protein) induces transcription of RPL10 [DoRothEA-A, ENCODE-proximal, HOCOMOCO, HTRI, HTRIdb, JASPAR, RegNetwork, TFactS, TRED, DoRothEA confidence A; PMID 11085504, 12695333]
- AR (Androgen receptor) regulates transcription of RPL10 [HTRIdb; PMID 20610535]
- Phosphorylation at Ser137 by PRKCA [HPRD, KEA; PMID 12138090, 9016777]; RPL10 [KEA; PMID 12138090, 9016777]
- Phosphorylation at Ser168 by PRKCA [HPRD, KEA, SIGNOR; PMID 12138090, 9016777]; RPL10 [KEA; PMID 12138090, 9016777]
- Binding partners, no direction known: PSEN1 [DIP, Lit-BM-17; PMID 10508860]; RPL11 [HINT, Wang; PMID 26496610, 35271311]; RPL18A [HINT, Wang; PMID 25957688, 26496610, 31160784, 35674491, 36259929, 36909531, 37020024, 37410842, 38383789]; RPL19 [HINT, Wang; PMID 26496610, 35271311]; RPL21 [HINT, Wang; PMID 25957688, 31160784, 35674491, 36259929, 36909531, 37020024, 37410842, 38383789]; RPL4 [HINT, Wang; PMID 26496610, 35271311]; RPL5 [HINT, Wang; PMID 25957688, 26496610, 31160784, 35271311, 35674491, 36259929, 36909531, 37020024, 37410842, 38383789]; RPS16 [HINT, Wang; PMID 26496610, 35271311]; SRC [DOMINO, HINT; PMID 12138090, 16741966]; TBPL1 [HPRD, SPIKE; PMID 16169070]

Intercellular roles and location: intracellular